UBE3A (Homo sapiens): relations recorded in Comparative Toxicogenomics Database
This database curates links between chemicals and genes. Its gene-to-gene pairs are inferred by rule, often only because both genes are linked to the same chemical, so the cited papers may not show a direct effect.

UBE3A has its state changed by ADIPOQ [PMID 19081562, 23665804, 29389661]; AKR1C3 [PMID 19010312, 20036328, 23665804, 29389661]; AQP7 [PMID 11972053, 32406909]; AQP9 [PMID 11972053, 19341753, 32406909]; AS3MT [PMID 28537708, 32406909]; BMP15 [PMID 22366471, 23665804, 29389661]; BMP2 [PMID 23313114, 23665804, 29389661]; CGA [PMID 19501113, 20378682, 22451503, 23665804, 29389661]; CGB3 [PMID 8263139, 18191855, 19368227, 20130263, 22429990, 22461451 and 3 more]; CGB5 [PMID 8263139, 18191855, 19368227, 20130263, 22429990, 22461451 and 3 more]; CGB8 [PMID 8263139, 18191855, 19368227, 20130263, 22429990, 22461451 and 3 more]; COMT [PMID 15288375, 23665804, 29389661]; CTSL [PMID 23968587, 32406909]; CYP19A1 [PMID 9435150, 16024248, 16030167, 16054388, 16569475, 21259292 and 5 more]; CYP1A1 [PMID 23665804, 29389661, 31374317]; CYP2C19 [PMID 9714305, 23665804, 29389661]; ESR1 [PMID 16061840, 23665804, 29389661]; ESRRA [PMID 20351196, 23665804, 29389661]; FGF8 [PMID 23665804, 29389661]; FGF9 [PMID 22798350, 23665804, 29389661]; FSHB [PMID 8263139, 17028438, 18535249, 19081562, 19501113, 22067323 and 13 more]; GDF9 [PMID 22366471, 23665804, 29389661]; GSTO1 [PMID 16930657, 32406909]; HSD17B1 [PMID 16054388, 18855374, 23665804, 29389661]; HSD17B12 [PMID 16166196, 17280614, 17641292, 23665804, 29389661].
UBE3A has its state changed by HSD17B2 [PMID 16054388, 23665804, 29389661]; HSD17B4 [PMID 16054388, 23665804, 29389661]; HSD17B7 [PMID 16054388, 23665804, 29389661]; IGF1 [PMID 17656051, 19081562, 21239528, 21315524, 22798350, 23152920 and 3 more]; IGF2 [PMID 23665804, 24055520, 29389661]; LHB [PMID 8263139, 19394185, 23433069, 23665804, 29389661]; NAMPT [PMID 23315983, 23665804, 29389661]; PNP [PMID 12928150, 19248796, 32406909]; PRL [PMID 2943108, 12650681, 23665804, 29389661]; SLCO1B1 [PMID 16479312, 32406909]; SULT1E1 [PMID 23665804, 29389661]; TGFB1 [PMID 18635743, 23665804, 29389661]; TNF [PMID 16030167, 23665804, 29389661].
UBE3A is affected by 17beta-estradiol [PMID 23665804, 29389661]; 2-palmitoylglycerol [PMID 37199045]; 4,4'-sulfonyldiphenol [PMID 28751236, 31601247]; 4-hydroxyphenyl retinamide [PMID 16570282]; Arsenic Trioxide [PMID 20458559]; CGP 52608 [PMID 28238834]; Mecamylamine [PMID 12588870]; Nicotine [PMID 12588870, 16949557]; Resveratrol [PMID 23557933]; Vitamin E [PMID 19244175]; acrolein [PMID 32699268]; aflatoxin B1 [PMID 27153756]; all-trans-retinoic acid [PMID 16140955, 23724009, 33167477]; alpha-pinene [PMID 32699268]; aristolochic acid A [PMID 33212167]; arsenite(3-) [PMID 32406909]; atrazine [PMID 22378314]; benzo[a]pyrene [PMID 27901495]; benzo[a]pyrene diol epoxide I [PMID 19150397]; benzo[e]pyrene [PMID 30157460]; bisphenol A [PMID 28751236]; calycosin [PMID 24455688]; cannabidiol [PMID 28025562]; cobalt dichloride [PMID 19376846, 21139344]; cyproterone acetate [PMID 28751236].
UBE3A is affected by doxorubicin [PMID 29803840]; folic acid [PMID 21867686]; ivermectin [PMID 32959892]; methapyrilene [PMID 30157460]; ozone [PMID 32699268]; temozolomide [PMID 31758290]; trichostatin A [PMID 28542535]; tubocurarine [PMID 12588870]; valproic acid [PMID 25979313]; volatile organic compound [PMID 32699268].
UBE3A is in a complex with AR; ESR1; G3BP1; RORA.